Curated chemical-gene interactions, Comparative Toxicogenomics Database
Organism: Mus musculus

Effects on cell and tissue processes:
- [Arsenic affects amino acid metabolic process] which results in increased abundance of the compound, in Serum (PMID 37888683)
- [Diquat affects amino acid metabolic process] which results in decreased abundance of the compound, in Kidney (PMID 36851058)
- GW 4064 inhibits the reaction [[Arsenic affects amino acid metabolic process] which results in increased abundance of the compound], in Serum (PMID 37888683)
- [Podophyllotoxin affects amino acid metabolic process] which results in decreased abundance of the compound, in Heart (PMID 39706312)

Compound: glycocyamine (MeSH C004946)
